beta-D-Glc-(1->3)-alpha-D-Gal-PP-Und (cpd47473) in ModelSEED biochemistry

formula C67H110O17P2, charge -2, mass 1249.543; SMILES C/C=C(/C)CC/C=C(/C)CC/C=C(/C)CC/C=C(/C)CC/C=C(/C)CC/C=C(/C)CC/C=C(/C)CC/C=C(/C)CC/C=C(\C)CC/C=C(\C)CC/C=C(\C)COP(=O)([O-])OP(=O)([O-])O[C@H]1O[C@H](CO)[C@H](O)[C@H](O[C@@H]2O[C@H](CO)[C@@H](O)[C@H](O)[C@H]2O)[C@H]1O; InChIKey YIEBCVAXGODIBT-MFGRNCNISA-L

Synonyms: beta-D-glucosyl-(1->3)-alpha-D-galactosyl-diphosphoundecaprenol; glucosyl-galactosyl-diphosphoundecaprenol

MetaCyc CPD-23223

Formed in:
- UDP-glucose + alpha-D-Galactosyl-diphosphoundecaprenol <=> UDP + H+ + beta-D-Glc-(1->3)-alpha-D-Gal-PP-Und (rxn60547)
Consumed in:
- UDP-glucose + beta-D-Glc-(1->3)-alpha-D-Gal-PP-Und <=> UDP + H+ + beta-D-Glc-(1->4)-beta-D-Glc-(1->3)-alpha-D-Gal-diphosphoundecaprenol (rxn58204)